NCS1 as stress response protein: proposed mechanism
Neuronal Calcium Sensor 1 is up‐regulated in response to stress to promote cell survival and motility in cancer cells. Henrike K. Grosshans, et al. Mol Oncol. 2020 Jun;14(6):1134-1151. PMC7266285, F8

NCS1 as stress response protein: proposed mechanism. Environmental stressors such as TNF‐α or oxidative stress, which activate the transcription factor NFκB, lead to transcriptional up‐regulation of NCS1. NCS1 functions as cytosolic Ca2+ buffer, increases InsP3‐dependent ER Ca2+ release, and activates the Akt pathway. Increased NCS1 expression therefore causes disrupted Ca2+signaling and increased Akt activity and consequently promotes cell survival and motility.

Possible Homo sapiens genes, matched automatically to the figure's text: TNF, NFKB1, NFKB2, REL, RELA, RELB, NCS1, AKT2, AKT3, AKT1
